mozavaptan
Rattus norvegicus, Comparative Toxicogenomics Database, MeSH C076251

Interactions in context:
- mozavaptan binds to and results in decreased activity of AVPR2 protein (PMID 12646291)
